A drug group

Class:
- Neuropsychiatric agent
- DG01967  Antiparkinson agent

The drug group described above: Xantine-type antiparkinsonian agent
KEGG drug group DG01613

Members:
- D04641  Istradefylline (JAN/USAN/INN)  <JP/US>
- D02964  Apaxifylline (USAN/INN)
